Glycogen biosynthesis in Thermus thermophilus (strain ATCC 27634 / DSM 579 / HB8)

Class: Glycan biosynthesis

Member: 1,4-alpha-glucan branching enzyme TTHA1902, gene TTHA1902, UniProt Q5SH28, EC 2.4.1.18
  Transfers a segment of a (1->4)-alpha-D-glucan chain to a primary hydroxy group in a similar glucan chain. PMID:21097495
  Function: Catalyzes the formation of branch points in alpha-glucans by cleavage of an alpha-1,4 glycosidic bond and subsequent transfer of the cleaved-off oligosaccharide to a new alpha-1,6 position. The branch chain-length distribution of the reaction products shows degree of polymerization (DP) of 3 to 13, with two local maxima at DP 7 and DP 11. Exhibits an alpha-retaining catalytic mechanism. Is involved in glycogen biosynthesis. Shows a secondary activity, i.e. the hydrolysis of the substrate, being 4% of the total activity. Can use amylose as substrate but not alpha-1,4-linked oligosaccharides of 2-7 glucose residues, beta-cyclodextrin, 6-O-glucosyl-beta-cyclodextrin and 6-O-maltosyl-beta-cyclodextrin. Is not able to branch amylopectin further, it only hydrolyzes amylopectin. Thus, displays preference for linear and long substrates (amylose) over branched structures (amylopectin).
  Evidence for the pathway: experimental (PMID:21097495)
Member: Glycogen synthase, gene glgA (TTHA0018), UniProt Q5SMC5, EC 2.4.1.21
  [(1->4)-alpha-D-glucosyl](n) + ADP-alpha-D-glucose = [(1->4)-alpha-D-glucosyl](n+1) + ADP + H(+) [RHEA:18189]
  Evidence for the pathway: by sequence model
Member: Glucose-1-phosphate adenylyltransferase, gene glgC (TTHA0022), UniProt Q5SMC1, EC 2.7.7.27
  alpha-D-glucose 1-phosphate + ATP + H(+) = ADP-alpha-D-glucose + diphosphate [RHEA:12120]
  Evidence for the pathway: by sequence model
